# OXTR
Type: protein
Organism: Homo sapiens
Identifier: P30559
Protein name: Oxytocin receptor

Curated causal relations that act on it:
- Oxytocin (Oxytocin-neurophysin 1 proprotein) up-regulates OXTR by binding.
  Evidence (PMID 1313946; Homo sapiens): The oxytocin receptor, expressed in xenopus oocytes, specifically responds to oxytocin and induces an inward membrane current
- Oxytocin (Oxytocin-neurophysin 1 proprotein) up-regulates the activity of OXTR by binding.
  Evidence (PMID 11274341; Homo sapiens): The neurohypophysial peptide oxytocin (OT) and OT-like hormones facilitate reproduction in all vertebrates at several levels. The major site of OT gene expression is the magnocellular neurons of the hypothalamic paraventricular and supraoptic nuclei. In response to a variety of stimuli such as suckling, parturition, or certain kinds of stress, the processed OT peptide is released from the posterior pituitary into the systemic circulation.  The OT receptor is a typical class I G protein-coupled receptor that is primarily coupled via G(q) proteins to phospholipase C-beta.
- oxytocin (small molecule) up-regulates the activity of OXTR by chemical activation.
  Evidence (PMID 31160049; Homo sapiens, HEK-293A cell; Ligand-GPCR dataset): Here we systematically quantified ligand-induced interactions between 148 GPCRs and all 11 unique G alpha subunit C-termini. For each receptor, we probed chimeric G alpha subunit activation via a transforming growth factor-alpha (TGF alpha) shedding response in HEK293 cells lacking endogenous Gq/11- and G12/13- signaling.   We defined positive coupling if any member of the subfamily scored LogRAi ≥ -1 and negative coupling if all of the members scored LogRAi < -1 (Figure 3A-B). ROC analysis gives AUC = 0.78 (Figure S4A) when considering high-confidence known coupling data and suggested a threshold of LogRAi ≥ -1.0 for defining true couplings.   The score associated to this interaction has a LogRAi ≥ -1.0.
- PDPK1 (3-phosphoinositide-dependent protein kinase 1) up-regulates the activity of OXTR by phosphorylation.
  Evidence (PMID 35104164; Homo sapiens, HEK-293 cell): We found that Ser261 in OXTR was phosphorylated by protein kinase D1 (PKD1). In HEK293A cells, the PKD1-mediated phosphorylation of OXTR promoted its binding to Gq protein and, in turn, OXTR-mediated phosphorylation of PKD1, indicating a positive feedback loop.
- GRK2 (G protein-coupled receptor kinase 2) down-regulates the activity of OXTR by phosphorylation.
  Evidence (PMID 16179383; Chlorocebus aethiops, COS-7 cell): Recent experiments in COS-7 cells transfected with OTR have demonstrated that a rapid GRK2-mediated phosphorylation of the agonist-occupied OTR is a key first step leading to its desensitization, and that it precedes and is required for β-arrestin-dependent internalization